Organism: Homo sapiens
Location: Membrane; Multi-pass membrane protein
General function: Involved in ion channel activity
Specific function: Pore-forming (alpha) subunit of voltage-gated potassium channel. Elicits an outward current with fast inactivation. Channel properties may be modulated by cAMP and subunit assembly
Domains: cNMP_binding (PF00027), Ion_trans (PF00520), PAS_4 (PF08448)

Associated metabolites
Cyclic AMP

Gene Ontology
Component: cell part; membrane
Function: transferase activity; two-component sensor activity; protein histidine kinase activity; voltage-gated potassium channel activity; potassium channel activity; cation channel activity; ion channel activity; protein kinase activity; ion transmembrane transporter activity; substrate-specific transmembrane transporter activity; transmembrane transporter activity; transporter activity; catalytic activity; signal transducer activity; molecular transducer activity; transferase activity, transferring phosphorus-containing groups; kinase activity
Process: regulation of transcription; potassium ion transport; monovalent inorganic cation transport; biological regulation; regulation of biological process; regulation of metabolic process; transmembrane transport; regulation of macromolecule metabolic process; regulation of gene expression; regulation of cellular process; regulation of transcription, dna-dependent; two-component signal transduction system (phosphorelay); signal transmission; signaling process; cation transport; ion transport; transport; establishment of localization; signal transduction

References
PMID 10574462, PMID 10455180

Protein: Potassium voltage-gated channel subfamily H member 3 (gene KCNH3, UniProt Q9ULD8, HMDBP08143, locus 12q13); also called BEC1, Brain-specific eag-like channel 1, ELK channel 2, ELK2, Ether-a-go-go-like potassium channel 2, Voltage-gated potassium channel subunit Kv12.2